Pathway: L-serine biosynthesis
Organism: Lactobacillus helveticus (strain DPC 4571)

Class: Amino-acid biosynthesis

Sub-pathway: L-serine from 3-phospho-D-glycerate
Step 2 of 3: Phosphoserine aminotransferase, gene serC (lhv_0048), UniProt A8YW78, EC 2.6.1.52
  O-phospho-L-serine + 2-oxoglutarate = 3-phosphooxypyruvate + L-glutamate [RHEA:14329]
  4-(phosphooxy)-L-threonine + 2-oxoglutarate = (R)-3-hydroxy-2-oxo-4-phosphooxybutanoate + L-glutamate [RHEA:16573]
  Cofactors: pyridoxal 5'-phosphate
  Location: Cytoplasm
  Evidence for the pathway: by sequence model
